Drug: Furazolidone (USP/INN)
KEGG drug D00830
Also called: Furoxone (TN)

Properties:
* Formula: C8H7N3O5
* Exact mass: 225.0386
* Mol weight: 225.16

Efficacy:
* Antibacterial, Antiprotozoal

Class:
* Antibacterial
* DG01553  5-Nitrofuran antibacterial
* Antiparasitic
* DG01554  5-Nitrofuran antiprotozoal

Classification:
* Anatomical Therapeutic Chemical (ATC) classification > G GENITO URINARY SYSTEM AND SEX HORMONES > G01 GYNECOLOGICAL ANTIINFECTIVES AND ANTISEPTICS > G01A ANTIINFECTIVES AND ANTISEPTICS, EXCL. COMBINATIONS WITH CORTICOSTEROIDS > G01AX Other antiinfectives and antiseptics > G01AX06 Furazolidone
* Drug groups > Antibacterial > DG01553  5-Nitrofuran antibacterial
* Drug groups > Antiparasitic > DG01554  5-Nitrofuran antiprotozoal
* Antimicrobials > Antibacterials > Bactericidal action > 5-Nitrofurans

Comment:
* Nitrofuran derivative
* Same as: C07999
* ATC code: G01AX06

Cross-references:
* CAS: 67-45-8
* PubChem: 7847895
* LigandBox: D00830
* NIKKAJI: J1.932A
